An enzyme

Reaction:
- S-adenosyl-L-methionine + L-histidine-[translation elongation factor 2] = S-methyl-5'-thioadenosine + 2-[(3S)-3-amino-3-carboxypropyl]-L-histidine-[translation elongation factor 2]

Reactions in KEGG:
- S-Adenosyl-L-methionine + L-Histidine-[translation elongation factor 2] <=> 5'-Methylthioadenosine + Peptide 2-(3-carboxy-3-aminopropyl)-L-histidine (R10455)

Substrates:
- S-adenosyl-L-methionine; L-histidine-[translation elongation factor 2]

Products:
- S-methyl-5'-thioadenosine; 2-[(3S)-3-amino-3-carboxypropyl]-L-histidine-[translation elongation factor 2]

Name of this enzyme: 2-(3-amino-3-carboxypropyl)histidine synthase
EC 2.5.1.108
Class: Transferases > Transferring alkyl or aryl groups, other than methyl groups > Transferring alkyl or aryl groups, other than methyl groups (only sub-subclass identified to date)
Systematic name: S-adenosyl-L-methionine:L-histidine-[translation elongation factor 2] 2-[(3S)-3-amino-3-carboxypropyl]transferase
Also called: Dph2

Comment:
- A [4Fe-4S] enzyme that modifies a histidine residue of the translation elongation factor 2 (EF2) via a 3-amino-3-carboxypropyl radical. The enzyme is present in archae and eukaryotes but not in eubacteria. The enzyme is a member of the 'AdoMet radical' (radical SAM) family and generates the 3-amino-3-carboxypropyl radical by an uncanonical clevage of S-adenosyl-L-methionine. The relevant histidine of EF2 is His715 in mammals, His699 in yeast and His600 in Pyrococcus horikoshii. Part of diphthamide biosynthesis.

Orthologs:
- 2-(3-amino-3-carboxypropyl)histidine synthase (DPH1, dph2, K07561): human DPH1; budding yeast DPH1; Arabidopsis AT5G62030

History:
- EC 2.5.1.108 created 2013

References:
- Liu S et al. Identification of the proteins required for biosynthesis of diphthamide, the target of bacterial ADP-ribosylating toxins on translation elongation factor 2. Mol Cell Biol 24:9487-97 (2004) PMID:15485916
- Zhang Y et al. Diphthamide biosynthesis requires an organic radical generated by an iron-sulphur enzyme. Nature 465:891-6 (2010) PMID:20559380
- Zhu X et al. Mechanistic understanding of Pyrococcus horikoshii Dph2, a [4Fe-4S] enzyme required for diphthamide biosynthesis. Mol Biosyst 7:74-81 (2011) PMID:20931132
- Dong M et al. Organometallic Complex Formed by an Unconventional Radical S-Adenosylmethionine Enzyme. J Am Chem Soc 138:9755-8 (2016) PMID:27465315
